Reactions of EC class 7.5.2 outside named pathways (BKMS-react)

1. ATP + H2O + teichoic acid[side 1] = ADP + phosphate + teichoic acid[side 2]
   enzyme: ABC-type teichoic-acid transporter (EC 7.5.2.4)
   note: natural substrates, generic, polymer
   ids: MetaCyc 3.6.3.40-RXN; BRENDA BR29542
2. ATP + H2O + maltose/out = ADP + phosphate + maltose/in
   enzyme: ABC-type maltose transporter (EC 7.5.2.1); ABC-type oligosaccharide transporter (EC 7.5.2.2)
   note: natural substrates
   ids: MetaCyc ABC-16-RXN; BRENDA BS165498
3. ATP + H2O + D-glucose/out = ADP + phosphate + D-glucose/in
   enzyme:  (EC 7.5.2); ABC-type D-ribose transporter (EC 7.5.2.7); ABC-type D-glucose transporter (EC 7.5.2.B8)
   note: natural substrates
   ids: MetaCyc TRANS-RXN-320; BRENDA BS190102
4. ATP + H2O + D-galactose/out = ADP + phosphate + D-galactose/in
   enzyme: ABC-type D-galactose transporter (EC 7.5.2.11); ABC-type D-ribose transporter (EC 7.5.2.7)
   note: natural substrates
   ids: MetaCyc ABC-18-RXN,TRANS-RXN-334; BRENDA BS190103
5. ATP + H2O + L-arabinose/out = ADP + phosphate + L-arabinose/in
   enzyme: ABC-type L-arabinose transporter (EC 7.5.2.12); ABC-type D-xylose/L-arabinose transporter (EC 7.5.2.13); ABC-type D-ribose transporter (EC 7.5.2.7)
   note: natural substrates
   ids: MetaCyc ABC-2-RXN; BRENDA BS190104
6. ATP + H2O + D-ribose/out = ADP + phosphate + D-ribose/in
   enzyme: ABC-type D-ribose transporter (EC 7.5.2.7)
   note: natural substrates
   ids: MetaCyc TRANS-RXN-332; BRENDA BS190105
7. ATP + H2O + melibiose/out = ADP + phosphate + melibiose/in
   enzyme: ABC-type oligosaccharide transporter (EC 7.5.2.2)
   note: natural substrates
   ids: MetaCyc TRANS-RXN-428; BRENDA BS190106
8. ATP + monosaccharide + H2O = ADP + monosaccharide + phosphate
   enzyme:  (EC 7.5.2)
   note: natural substrates
   ids: MetaCyc 3.6.3.17-RXN
9. oligosaccharide + H2O + ATP = oligosaccharide + phosphate + ADP + H+
   enzyme: ABC-type oligosaccharide transporter (EC 7.5.2.2)
   note: natural substrates, generic, polymer
   ids: MetaCyc 3.6.3.18-RXN
10. beta-D glucan + H2O + ATP = beta-D glucan + phosphate + ADP + H+
   enzyme: ABC-type beta-glucan transporter (EC 7.5.2.3)
   note: natural substrates, polymer
   ids: MetaCyc 3.6.3.42-RXN
11. ATP + H2O + D-xylose = ADP + phosphate + H+ + D-xylose
   enzyme: ABC-type D-xylose transporter (EC 7.5.2.10); ABC-type D-xylose/L-arabinose transporter (EC 7.5.2.13)
   note: natural substrates
   ids: MetaCyc ABC-33-RXN
12. D-allose + ATP + H2O = D-allose + ADP + phosphate + H+
   enzyme: ABC-type D-allose transporter (EC 7.5.2.8)
   note: natural substrates
   ids: MetaCyc ABC-42-RXN
13. alginate + H2O + ATP = alginate + phosphate + ADP + H+
   enzyme: ABC-type oligosaccharide transporter (EC 7.5.2.2)
   note: ABC-type (ATP-binding cassette-type) ATPase, characterised by the presence of two similar ATP-binding domains.; natural substrates
   ids: MetaCyc RXN-13035
14. alpha,alpha-trehalose + H2O + ATP = alpha,alpha-trehalose + phosphate + ADP + H+
   enzyme:  (EC 7.5.2)
   note: natural substrates
   ids: MetaCyc RXN-21221
15. ATP + 6-sulfo-alpha-D-quinovose + H2O = ADP + 6-sulfo-alpha-D-quinovose + phosphate + H+
   enzyme:  (EC 7.5.2)
   note: natural substrates
   ids: MetaCyc RXN-22972
16. ATP + 3-(6-sulfo-alpha-D-quinovosyl)-sn-glycerol + H2O = ADP + 3-(6-sulfo-alpha-D-quinovosyl)-sn-glycerol + phosphate + H+
   enzyme:  (EC 7.5.2.M1)
   note: natural substrates
   ids: MetaCyc RXN-22978
17. ATP + D-sorbitol + H2O = ADP + phosphate + D-sorbitol + H+
   enzyme:  (EC 7.5.2.M2)
   note: natural substrates
   ids: MetaCyc RXN-23379
18. ATP + D-mannitol + H2O = ADP + phosphate + D-mannitol + H+
   enzyme:  (EC 7.5.2.M2)
   note: natural substrates
   ids: MetaCyc RXN-23380
19. ATP + D-arabinitol + H2O = ADP + phosphate + D-arabinitol + H+
   enzyme:  (EC 7.5.2.M2)
   note: natural substrates
   ids: MetaCyc RXN-23381
20. lipid A-core oligosaccharide + ATP + H2O = lipid A-core oligosaccharide + ADP + phosphate + H+
   enzyme: ABC-type lipid A-core oligosaccharide transporter (EC 7.5.2.6)
   note: natural substrates, generic, polymer
   ids: MetaCyc TRANS-RXN-236
21. lipid A-core oligosaccharide (E. coli K-12 core type) + ATP + H2O = lipid A-core oligosaccharide (E. coli K-12 core type) + ADP + phosphate + H+
   enzyme: ABC-type lipopolysaccharide transporter (EC 7.5.2.5); ABC-type lipid A-core oligosaccharide transporter (EC 7.5.2.6)
   note: natural substrates, generic, polymer
   ids: MetaCyc TRANS-RXN-237,TRANS-RXN-498
22. D-galactofuranose + ATP + H2O = D-galactofuranose + ADP + phosphate + H+
   enzyme: ABC-type D-galactofuranose transporter (EC 7.5.2.9)
   note: natural substrates
   ids: MetaCyc TRANS-RXN-333,TRANS-RXN0-492
23. D-galactofuranose + ATP + H2O = D-galactofuranose + phosphate + ADP + H+
   enzyme: ABC-type D-galactofuranose transporter (EC 7.5.2.9)
   note: natural substrates
   ids: MetaCyc TRANS-RXN0-491
24. maltotriose + ATP + H2O = ADP + phosphate + maltotriose + H+
   enzyme: ABC-type maltose transporter (EC 7.5.2.1)
   note: natural substrates
   ids: MetaCyc TRANS-RXN0-503
25. maltotetraose + ATP + H2O = ADP + maltotetraose + phosphate + H+
   enzyme: ABC-type maltose transporter (EC 7.5.2.1)
   note: natural substrates
   ids: MetaCyc TRANS-RXN0-504
26. cyclic beta-1,2-glucan + ATP + H2O = cyclic beta-1,2-glucan + ADP + phosphate + H+
   enzyme: ABC-type beta-glucan transporter (EC 7.5.2.3)
   note: natural substrates, polymer
   ids: MetaCyc TRANS-RXN2B4Q-127
27. ATP + H2O + D-xylose-[xylose-binding protein][side 1] = ADP + phosphate + D-xylose[side 2] + [xylose-binding protein][side 1]
   enzyme: ABC-type D-xylose transporter (EC 7.5.2.10); ABC-type D-xylose/L-arabinose transporter (EC 7.5.2.13)
   note: natural substrates
   ids: BRENDA BR52501
28. ATP + H2O + D-xylose-[D-xylose-binding protein XylF][side 1] = ADP + phosphate + D-xylose[side 2] + [D-xylose-binding protein XylF][side 1]
   enzyme: ABC-type D-xylose transporter (EC 7.5.2.10)
   note: natural substrates
   ids: BRENDA BS446142
29. ATP + H2O + D-xylose-[D-xylose/L-arabinose-binding protein Saci_2122][side 1] = ADP + phosphate + D-xylose[side 2] + [D-xylose/L-arabinose-binding protein Saci_2122][side 1]
   enzyme: ABC-type D-xylose/L-arabinose transporter (EC 7.5.2.13)
   note: natural substrates
   ids: BRENDA BS446143
30. ATP + H2O + D-xylose-[substrate-binding protein xacG][side 1] = ADP + phosphate + D-xylose[side 2] + [substrate-binding protein xacG][side 1]
   enzyme: ABC-type D-xylose/L-arabinose transporter (EC 7.5.2.13)
   note: natural substrates
   ids: BRENDA BS446144
31. ATP + H2O + D-xylose-[xylose-binding protein XylF][side 1] = ADP + phosphate + D-xylose[side 2] + [xylose-binding protein XylF][side 1]
   enzyme: ABC-type D-xylose transporter (EC 7.5.2.10)
   note: natural substrates
   ids: BRENDA BS446145
32. ATP + H2O + isomaltotriose/out = ADP + phosphate + isomaltotriose/in
   enzyme: ABC-type oligosaccharide transporter (EC 7.5.2.2)
   note: natural substrates
   ids: BRENDA BS190108
33. ATP + H2O + D-galactosamine-[galactosamine-binding protein Avi_5305][side 1] = ADP + phosphate + D-galactosamine[side 2] + [galactosamine-binding protein Avi_5305][side 1]
   enzyme: ABC-type D-galactose transporter (EC 7.5.2.11)
   note: natural substrates
   ids: BRENDA BS446134
34. ATP + H2O + phosphoethanolamine/in = ADP + phosphate + phosphoethanolamine/out
   enzyme: ABC-type lipid A-core oligosaccharide transporter (EC 7.5.2.6)
   note: natural substrates
   ids: BRENDA BS394757
35. ATP + H2O + L-arabinose-[arabinose-binding protein][side 1] = ADP + phosphate + L-arabinose[side 2] + [arabinose-binding protein][side 1]
   enzyme: ABC-type L-arabinose transporter (EC 7.5.2.12); ABC-type D-xylose/L-arabinose transporter (EC 7.5.2.13)
   note: natural substrates
   ids: BRENDA BR52502
36. ATP + H2O + L-arabinose-[arabinose-binding protein MSMEG_1712][side 1] = ADP + phosphate + L-arabinose[side 2] + [arabinose-binding protein MSMEG_1712][side 1]
   enzyme: ABC-type L-arabinose transporter (EC 7.5.2.12)
   note: natural substrates
   ids: BRENDA BS446158
37. ATP + H2O + L-arabinose-[substrate-binding protein xacG][side 1] = ADP + phosphate + L-arabinose[side 2] + [substrate-binding protein xacG][side 1]
   enzyme: ABC-type D-xylose/L-arabinose transporter (EC 7.5.2.13)
   note: natural substrates
   ids: BRENDA BS446160
38. ATP + H2O + lipopolysaccharide/in = ADP + phosphate + lipopolysaccharide/out
   enzyme: ABC-type lipopolysaccharide transporter (EC 7.5.2.5); ABC-type lipid A-core oligosaccharide transporter (EC 7.5.2.6)
   note: natural substrates
   ids: BRENDA BS402473
39. ATP + H2O + verapamil/in = ADP + phosphate + verapamil/out
   enzyme: ABC-type lipid A-core oligosaccharide transporter (EC 7.5.2.6)
   note: natural substrates
   ids: BRENDA BS376359
40. ATP + H2O + D-ribose-[ribose-binding protein][side 1] = ADP + phosphate + D-ribose[side 2] + [ribose-binding protein][side 1]
   enzyme: ABC-type D-ribose transporter (EC 7.5.2.7)
   note: natural substrates
   ids: BRENDA BR52766
41. ATP + H2O + beta-glucan/in = ADP + phosphate + beta-glucan/out
   enzyme: ABC-type beta-glucan transporter (EC 7.5.2.3)
   note: natural substrates
   ids: BRENDA BS141473
42. ATP + H2O + D-glucose-[glucose-binding protein][side 1] = ADP + phosphate + D-glucose[side 2] + [glucose-binding protein][side 1]
   enzyme: ABC-type D-glucose transporter (EC 7.5.2.B8)
   note: natural substrates
   ids: BRENDA BR52773
43. ATP + H2O + lactose/out = ADP + phosphate + lactose/in
   enzyme: ABC-type oligosaccharide transporter (EC 7.5.2.2)
   note: natural substrates
   ids: BRENDA BS190109
44. ATP + H2O + D-glucosamine-[glucosamine-binding protein Avi_5305][side 1] = ADP + phosphate + D-glucosamine[side 2] + [glucosamine-binding protein Avi_5305][side 1]
   enzyme: ABC-type D-galactose transporter (EC 7.5.2.11)
   note: natural substrates
   ids: BRENDA BS446139
45. ATP + H2O + lipo-oligosaccharide/in = ADP + phosphate + lipo-oligosaccharide/out
   enzyme: ABC-type lipid A-core oligosaccharide transporter (EC 7.5.2.6); ABC-type nodulation factor transporter (EC 7.5.2.B7)
   note: natural substrates, generic, polymer
   ids: BRENDA BS141472
46. ATP + H2O + poly(glucose galactosamine phosphate)/in = ADP + phosphate + poly(glucose galactosamine phosphate)/out
   enzyme: ABC-type teichoic-acid transporter (EC 7.5.2.4)
   note: natural substrates, generic, polymer
   ids: BRENDA BS190116
47. ATP + H2O + poly(glycerol phosphate)/in = ADP + phosphate + poly(glycerol phosphate)/out
   enzyme: ABC-type teichoic-acid transporter (EC 7.5.2.4)
   note: natural substrates, generic, polymer
   ids: BRENDA BS190117
48. ATP + H2O + succinoglycan/in = ADP + phosphate + succinoglycan/out
   enzyme: ABC-type beta-glucan transporter (EC 7.5.2.3)
   note: natural substrates
   ids: BRENDA BS141475
49. ATP + H2O + Lipid A/in = ADP + phosphate + Lipid A/out
   enzyme: ABC-type lipopolysaccharide transporter (EC 7.5.2.5); ABC-type lipid A-core oligosaccharide transporter (EC 7.5.2.6)
   note: natural substrates
   ids: BRENDA BS376343
50. ATP + H2O + D-galactose-[galactose-binding protein][side 1] = ADP + phosphate + D-galactose[side 2] + [galactose-binding protein][side 1]
   enzyme: ABC-type D-galactose transporter (EC 7.5.2.11)
   note: natural substrates
   ids: BRENDA BR52770
51. ATP + H2O + D-galactose-[D-galactose-binding protein AcbH][side 1] = ADP + phosphate + D-galactose[side 2] + [D-galactose-binding protein AcbH][side 1]
   enzyme: ABC-type D-galactose transporter (EC 7.5.2.11)
   note: natural substrates
   ids: BRENDA BS446135
52. ATP + H2O + D-galactose-[galactose-binding protein MglB][side 1] = ADP + phosphate + D-galactose[side 2] + [galactose-binding protein MglB][side 1]
   enzyme: ABC-type D-galactose transporter (EC 7.5.2.11)
   note: natural substrates
   ids: BRENDA BS446136
53. ATP + H2O + D-galactose-[glucose/galactose-binding protein MglB][side 1] = ADP + phosphate + D-galactose[side 2] + [glucose/galactose-binding protein MglB][side 1]
   enzyme: ABC-type D-galactose transporter (EC 7.5.2.11)
   note: natural substrates
   ids: BRENDA BS446138
54. ATP + H2O + raffinose/out = ADP + phosphate + raffinose/in
   enzyme: ABC-type oligosaccharide transporter (EC 7.5.2.2)
   note: natural substrates
   ids: BRENDA BS190107
55. ATP + H2O + beta-1,2-glucan/in = ADP + phosphate + beta-1,2-glucan/out
   enzyme: ABC-type beta-glucan transporter (EC 7.5.2.3)
   note: natural substrates, polymer
   ids: BRENDA BS141474
56. ATP + H2O + oligosaccharide-[oligosaccharide-binding protein][side 1] = ADP + phosphate + oligosaccharide[side 2] + [oligosaccharide-binding protein][side 1]
   enzyme: ABC-type oligosaccharide transporter (EC 7.5.2.2)
   note: natural substrates, generic
   ids: BRENDA BR29537
57. ATP + H2O + beta-glucan[side 1] = ADP + phosphate + beta-glucan[side 2]
   enzyme: ABC-type beta-glucan transporter (EC 7.5.2.3)
   note: natural substrates
   ids: BRENDA BR22798
58. ATP + H2O + lipid A-core oligosaccharide[side 1] = ADP + phosphate + lipid A-core oligosaccharide[side 2]
   enzyme: ABC-type lipid A-core oligosaccharide transporter (EC 7.5.2.6)
   note: natural substrates, generic
   ids: BRENDA BR52556
59. ATP + H2O + lipopolysaccharide[side 1] = ADP + phosphate + lipopolysaccharide[side 2]
   enzyme: ABC-type lipopolysaccharide transporter (EC 7.5.2.5); ABC-type lipid A-core oligosaccharide transporter (EC 7.5.2.6)
   note: natural substrates, generic
   ids: BRENDA BR22797
60. ATP + H2O + nodulation factor[side 1] = ADP + phosphate + nodulation factor[side 2]
   enzyme: ABC-type nodulation factor transporter (EC 7.5.2.B7)
   note: natural substrates, generic
   ids: BRENDA BR52557
61. ATP + H2O + D-allose-[allose-binding protein][side 1] = ADP + phosphate + D-allose[side 2] + [allose-binding protein][side 1]
   enzyme: ABC-type D-allose transporter (EC 7.5.2.8)
   note: natural substrates
   ids: BRENDA BR52767
62. ATP + H2O + D-allose-[D-allose-binding protein][side 1] = ADP + phosphate + D-allose[side 2] + [D-allose-binding protein][side 1]
   enzyme: ABC-type D-allose transporter (EC 7.5.2.8)
   note: natural substrates
   ids: BRENDA BS446131
63. ATP + H2O + alpha-glucoside-[alpha-glucoside-binding protein][side 1] = ADP + phosphate + alpha-glucoside[side 2] + [alpha-glucoside-binding protein][side 1]
   enzyme: ABC-type alpha-glucoside transporter (EC 7.5.2.B9)
   note: natural substrates
   ids: BRENDA BR53059
64. ATP + H2O + maltose-[maltose-binding protein][side 1] = ADP + phosphate + maltose[side 2] + [maltose-binding protein][side 1]
   enzyme: ABC-type maltose transporter (EC 7.5.2.1)
   note: natural substrates
   ids: BRENDA BR26128
65. ATP + H2O + monosaccharide/out = ADP + phosphate + monosaccharide/in
   enzyme: ABC-type D-glucose transporter (EC 7.5.2.B8)
   note: natural substrates
   ids: BRENDA BS424673
66. ATP + H2O + D-galactofuranose-[galactofuranose-binding protein][side 1] = ADP + phosphate + D-galactofuranose[side 2] + [galactofuranose-binding protein][side 1]
   enzyme: ABC-type D-galactofuranose transporter (EC 7.5.2.9)
   note: natural substrates
   ids: BRENDA BR52768